Organism: Influenza A virus (A/Memphis/1/1971(H3N2))
EC: 3.2.1.18
Specific function: Catalyzes the removal of terminal sialic acid residues from viral and cellular glycoconjugates. Cleaves off the terminal sialic acids on the glycosylated HA during virus budding to facilitate virus release. Additionally helps virus spread through the circulation by further removing sialic acids from the cell surface. These cleavages prevent self-aggregation and ensure the efficient spread of the progeny virus from cell to cell. Otherwise, infection would be limited to one round of replication. Described as a receptor-destroying enzyme because it cleaves a terminal sialic acid from the cellular receptors. May facilitate viral invasion of the upper airways by cleaving the sialic acid moieties on the mucin of the airway epithelial cells. Likely to plays a role in the budding process through its association with lipid rafts during intracellular transport. May additionally display a raft-association independent effect on budding. Plays a role in the determination of host range restriction on replication and virulence. Sialidase activity in late endosome/lysosome traffic seems to enhance virus replication.
Domains: Neur (PF00064)

## Gene Ontology
Biological process: carbohydrate metabolic process; viral budding from plasma membrane
Cellular component: integral to membrane; host cell plasma membrane; virion membrane
Molecular function: metal ion binding; exo-alpha-(2->3)-sialidase activity; exo-alpha-(2->6)-sialidase activity; exo-alpha-(2->8)-sialidase activity

## References
PMID 16192481, PMID 15567494, PMID 15744059, PMID 12753908, PMID 6927853, PMID 6896994

Protein: Neuraminidase (gene NA, UniProt P03471, HMDBP14377)